Organism: Homo sapiens

Subunits
Methylosome subunit pICln (CLNS1A, UniProt P54105). The interaction with Sm proteins inhibits their assembly on U RNA and interferes with snRNP biogenesis. Inhibits the binding of survival motor neuron protein (SMN) to Sm proteins. May participate in cellular volume control by activation of a swelling-induced chloride conductance pathway
Protein arginine N-methyltransferase 5 (PRMT5, UniProt O14744), EC 2.1.1.-; 2.1.1.125. Arginine methyltransferase that can both catalyze the formation of omega-N monomethylarginine (MMA) and symmetrical dimethylarginine (sDMA), with a preference for the formation of MMA. Specifically mediates the symmetrical dimethylation of arginine residues in the small nuclear ribonucleoproteins Sm D1 (SNRPD1) and Sm D3 (SNRPD3); such methylation being required for the assembly and biogenesis of snRNP core particles. Methylates SUPT5H. Mono- and dimethylates arginine residues of myelin basic protein (MBP) in vitro. Plays a role in the assembly of snRNP core particles. May play a role in cytokine-activated transduction pathways. Negatively regulates cyclin E1 promoter activity and cellular proliferation. May regulate the SUPT5H transcriptional elongation properties. May be part of a pathway that is connected to a chloride current, possibly through cytoskeletal rearrangement. Methylates histone H2A and H4 'Arg-3' during germ cell development. Methylates histone H3 'Arg-8', which may repress transcription. Methylates the Piwi proteins (PIWIL1, PIWIL2 and PIWIL4), methylation of Piwi proteins being required for the interaction with Tudor domain-containing proteins and subsequent localization to the meiotic nuage. Methylates RPS10. Attenuates EGF signaling through the MAPK1/MAPK3 pathway acting at 2 levels. First, monomethylates EGFR; this enhances EGFR 'Tyr-1197' phosphorylation and PTPN6 recruitment, eventually leading to reduced SOS1 phosphorylation. Second, methylates RAF1 and probably BRAF, hence destabilizing these 2 signaling proteins and reducing their catalytic activity. Required for induction of E-selectin and VCAM-1, on the endothelial cells surface at sites of inflammation. Methylates HOXA9. Methylates and regulates SRGAP2 which is involved in cell migration and differentiation.
Small nuclear ribonucleoprotein-associated proteins B and B' (SNRPB, UniProt P14678). Core component of the spliceosomal U1, U2, U4 and U5 small nuclear ribonucleoproteins (snRNPs), the building blocks of the spliceosome. Thereby, plays an important role in the splicing of cellular pre-mRNAs. Most spliceosomal snRNPs contain a common set of Sm proteins SNRPB, SNRPD1, SNRPD2, SNRPD3, SNRPE, SNRPF and SNRPG that assemble in an heptameric protein ring on the Sm site of the small nuclear RNA to form the core snRNP. As part of the U7 snRNP it is involved in histone 3'-end processing.
Small nuclear ribonucleoprotein Sm D1 (SNRPD1, UniProt P62314). Core component of the spliceosomal U1, U2, U4 and U5 small nuclear ribonucleoproteins (snRNPs), the building blocks of the spliceosome. Thereby, plays an important role in the splicing of cellular pre-mRNAs. Most spliceosomal snRNPs contain a common set of Sm proteins SNRPB, SNRPD1, SNRPD2, SNRPD3, SNRPE, SNRPF and SNRPG that assemble in an heptameric protein ring on the Sm site of the small nuclear RNA to form the core snRNP. May act as a charged protein scaffold to promote snRNP assembly or strengthen snRNP-snRNP interactions through nonspecific electrostatic contacts with RNA.
Small nuclear ribonucleoprotein Sm D2 (SNRPD2, UniProt P62316). Core component of the spliceosomal U1, U2, U4 and U5 small nuclear ribonucleoproteins (snRNPs), the building blocks of the spliceosome. Thereby, plays an important role in the splicing of cellular pre-mRNAs. Most spliceosomal snRNPs contain a common set of Sm proteins SNRPB, SNRPD1, SNRPD2, SNRPD3, SNRPE, SNRPF and SNRPG that assemble in an heptameric protein ring on the Sm site of the small nuclear RNA to form the core snRNP.
Small nuclear ribonucleoprotein Sm D3 (SNRPD3, UniProt P62318). Core component of the spliceosomal U1, U2, U4 and U5 small nuclear ribonucleoproteins (snRNPs), the building blocks of the spliceosome. Thereby, plays an important role in the splicing of cellular pre-mRNAs. Most spliceosomal snRNPs contain a common set of Sm proteins SNRPB, SNRPD1, SNRPD2, SNRPD3, SNRPE, SNRPF and SNRPG that assemble in an heptameric protein ring on the Sm site of the small nuclear RNA to form the core snRNP. As part of the U7 snRNP it is involved in histone 3'-end processing.

Enzyme or complex: 20S methylosome and RG-containing Sm protein complex